SynGO synapse annotation of Ube3b
Organism: Mus musculus
Type: Gene Ontology causal activity model
Rationale: Figure 1D: Ube3b is enriched in PSD and crude synaptic membrane biochemical fractions, similar to PSD95 (DLG4), prepared from cerebral cortices from 6- to 7-week-old mice. Fig. 3: Ube3b knockout leads to increased density and altered spine morphology in hippocampal neurons. Necks of spines in Ube3b KO hippocampal neurons were longer (Fig. 3c, g and Table S1L), and spine heads wider as compared with control (Fig. 3c, h and Table S1M). Fig. 4: Ube3b knockout leads to an increase in the number of functional excitatory synapses in hippocampal neurons. Fig. 6: Proteomic screen identifies Ppp3cc as a Ube3b substrate. Ppp3cc overexpression phenocopies Ube3b cKO in spine formation in vivo.. Experimental description: "Next, we studied subcellular distribution of Ube3b in biochemically fractionated cerebral cortices from 6- to 7-week-old mice (Fig. 1d)."
Gene products: Ube3b

Annotated activities:
1. activity of Ube3b [PMID 32249816]
   occurs in: postsynapse (part of glutamatergic synapse (part of hippocampal formation)) [PMID 32249816]

2. activity of Ube3b [PMID 32249816]
   occurs in: postsynapse (part of glutamatergic synapse (part of cerebral cortex)) [PMID 32249816]